Participants:
- hexan-3-one [3-hexanone]: CHEBI:89891; formula C6H12O, charge 0; SMILES CCCC(=O)CC
- NADPH [NADPH(4−)]: CHEBI:57783; formula C21H26N7O17P3, charge -4; SMILES NC(=O)C1=CN([C@@H]2O[C@H](COP(=O)([O-])OP(=O)([O-])OC[C@H]3O[C@@H](n4cnc5c(N)ncnc54)[C@H](OP(=O)([O-])[O-])[C@@H]3O)[C@@H](O)[C@H]2O)C=CC1
- O2 [dioxygen]: CHEBI:15379; formula O2, charge 0; SMILES O=O
- H(+) [hydron]: CHEBI:15378; formula H, charge 1; SMILES [H+]
- propyl propanoate [propyl propionate]: CHEBI:89828; formula C6H12O2, charge 0; SMILES CCCOC(=O)CC
- NADP(+) [NADP(3−)]: CHEBI:58349; formula C21H25N7O17P3, charge -3; SMILES NC(=O)c1ccc[n+]([C@@H]2O[C@H](COP(=O)([O-])OP(=O)([O-])OC[C@H]3O[C@@H](n4cnc5c(N)ncnc54)[C@H](OP(=O)([O-])[O-])[C@@H]3O)[C@@H](O)[C@H]2O)c1
- H2O [water]: CHEBI:15377; formula H2O, charge 0; SMILES O
Reaction SMILES (left to right): CCCC(=O)CC.NC(=O)C1=CN([C@@H]2O[C@H](COP(=O)([O-])OP(=O)([O-])OC[C@H]3O[C@@H](N4C=NC5=C4N=CN=C5N)[C@H](OP(=O)([O-])[O-])[C@@H]3O)[C@@H](O)[C@H]2O)C=CC1.O=O.[H+]>>CCCOC(=O)CC.NC(=O)C1=CC=C[N+]([C@@H]2O[C@H](COP(=O)([O-])OP(=O)([O-])OC[C@H]3O[C@@H](N4C=NC5=C4N=CN=C5N)[C@H](OP(=O)([O-])[O-])[C@@H]3O)[C@@H](O)[C@H]2O)=C1.[H]O[H]
Status: approved, chemically balanced.

Enzymes curated in Swiss-Prot (5 proteins, 5 organisms):
- Homo sapiens (Human): FMO5, Flavin-containing monooxygenase 5 (P49326; physiological direction left-to-right; experimental; PMID:26771671)
- Cavia porcellus (Guinea pig): FMO5, Flavin-containing monooxygenase 5 (P49109; physiological direction left-to-right; by similarity)
- Mus musculus (Mouse): Fmo5, Flavin-containing monooxygenase 5 (P97872; physiological direction left-to-right; by similarity)
- Oryctolagus cuniculus (Rabbit): FMO5, Flavin-containing monooxygenase 5 (Q04799; physiological direction left-to-right; by similarity)
- Rattus norvegicus (Rat): Fmo5, Flavin-containing monooxygenase 5 (Q8K4C0; physiological direction left-to-right; by similarity)

Literature: PMID:26771671

These participants make up RHEA:54848: hexan-3-one + NADPH + O2 + H(+) = propyl propanoate + NADP(+) + H2O
Comment: See also RHEA:54845
